MNXR205987: reaction in the MetaNetX namespace

Reaction: sn-glycero-3-phospho-(1'-rac-glycerol) (MNXM1106891) + (9E)-tetradecenoic acid (MNXM1364443) = 2-(7Z-tetradecenoyl)-sn-glycero-3-phospho-(1'-sn-glycerol)(1-) (MNXM1413263) + H2O (WATER)
Mass and charge balanced.

The same reaction in each source database:
- VMH LPLIPAL2G141: Water + 2-Acyl-sn-glycero-3-phosphoglycerol (n-C14:1) => h + Glycerophosphoglycerol + tetradecenoate (n-C14:1)
